3-methoxytyramine:oxygen oxidoreductase (deaminating) (copper-containing)
KEGG reaction R04890

[Equation]
3-Methoxytyramine + H2O + Oxygen <=> 3-Methoxy-4-hydroxyphenylacetaldehyde + Hydrogen peroxide + Ammonia

[Compounds]
  H2O (C00001, H2O)
  Oxygen (C00007, O2)
  Ammonia (C00014, NH3)
  Hydrogen peroxide (C00027, H2O2)
  3-Methoxy-4-hydroxyphenylacetaldehyde (C05581, C9H10O3)
  3-Methoxytyramine (C05587, C9H13NO2)

[Substrate-product pairs]
  3-Methoxy-4-hydroxyphenylacetaldehyde / 3-Methoxytyramine (RC00062)
  Oxygen / Hydrogen peroxide (RC02755)

[Pathways]
  Tyrosine metabolism (map00350)
  Metabolic pathways (map01100)

[Enzymes]
  monoamine oxidase (EC 1.4.3.4)

[Orthologs]
  monoamine oxidase (MAO, aofH, K00274): human MAOA, MAOB
